# Vfr regulon

Organism: Pseudomonas aeruginosa PAO1
Source: CollecTF

Activated targets (4):
- lasR (PA1430), transcriptional regulator LasR: site AAATGTGATCTAGATCACATTT at NC_002516.2:1557882-1557903, Beta-gal reporter assay, EMSA, Site directed mutagenesis, PMID 9190808
- ptxR (PA2258), HTH-type transcriptional regulator PtxR: site ACCGTCTGAAGCAGTTCTCAT at NC_002516.2:2487483-2487503, Beta-gal reporter assay, DNAse footprinting, EMSA, PSSM site search, PMID 18227247
- cbpA (PA4704), cAMP-binding protein A: site GAAACAAGAGCTAGCTCACAC at NC_002516.2:5282991-5283011, Beta-gal reporter assay, EMSA, Site directed mutagenesis, Visual sequence inspection, PMID 19801409
- vfr (PA0652), cAMP-regulatory protein: site AGTACGGGATCACAGTCCTGATAGCTGCGTCG at NC_002516.2:706860-706891, Beta-gal reporter assay, DNAse footprinting, EMSA, In-vitro transcription, PMID 20494996

Repressed targets (1):
- fleQ (PA1097), transcriptional regulator FleQ: site AAATTGACTAATCGTTCACATTTG at NC_002516.2:1187459-1187482, Beta-gal reporter assay, DNAse footprinting, EMSA, PSSM site search, Site directed mutagenesis, PMID 12218009

Targets with both effects (1):
- rhlR (PA3477), transcriptional regulator RhlR: site ATTGTCACAACCGCACAG at NC_002516.2:3890857-3890874, Beta-gal reporter assay, Consensus search, PMID 21719541; site AAGGCTGCGCGCTTGACAG at NC_002516.2:3890708-3890726, Beta-gal reporter assay, Consensus search, PMID 21719541; site TCCTGAACGGTGCTGGCAT at NC_002516.2:3890762-3890780, Beta-gal reporter assay, Consensus search, PMID 21719541; site TGGTCGAACGTTGTCATAG at NC_002516.2:3890812-3890830, Beta-gal reporter assay, Consensus search, PMID 21719541

Regulator gene: P55222, cAMP-regulatory protein
